CD82
Organism: Homo sapiens
Identifier: P27701
Protein name: CD82 antigen

Regulation collected from pathway and interaction resources:
1. HLA-DRA (HLA class II histocompatibility antigen, DR alpha chain) acts on CD82 [Cellinker, HPRD, SPIKE; PMID 21428930, 8119731, 9759843, 16189514]
2. ERBB3 (Receptor tyrosine-protein kinase erbB-3) acts on CD82 [HPRD, PhosphoPoint, SPIKE; PMID 14576349, 16189514]
3. ITGA4 (Integrin alpha-4) acts on CD82 [Cellinker, HPRD; PMID 21428930, 8757325]
4. ITGA6 (Integrin alpha-6) acts on CD82 [Cellinker, HPRD; PMID 21428930, 8757325]
5. ITGB2 (Integrin beta-2) inhibits CD82 [HPRD, SPIKE, Wang; PMID 10602019, 16189514]
6. EGFR (Epidermal growth factor receptor) acts on CD82 [HPRD, PhosphoPoint; PMID 10985391]
7. ERBB2 (Receptor tyrosine-protein kinase erbB-2) acts on CD82 [HPRD, PhosphoPoint; PMID 14576349]
8. GGT1 (Glutathione hydrolase 1 proenzyme) acts on CD82 [Cellinker; PMID 21428930]
9. HBEGF (Proheparin-binding EGF-like growth factor) acts on CD82 [CellTalkDB, Cellinker, EMBRACE, Fantom5, HPRD, Ramilowski2015, connectomeDB2020, iTALK; PMID 10749879]
10. HLA-DRB1 (HLA class II histocompatibility antigen, DRB1 beta chain) acts on CD82 [Cellinker; PMID 8119731]
11. MET (Hepatocyte growth factor receptor) acts on CD82 [Cellinker; PMID 28536399]
12. MS4A1 (B-lymphocyte antigen CD20) acts on CD82 [Cellinker; PMID 21428930]
13. TP53 (Cellular tumor antigen p53) activates CD82 [SPIKE, Wang; PMID 18431400]
14. Signalling regulators without a cited paper, each activates CD82: APBB1, ESR1 [Wang]
15. Signalling regulators without a cited paper, each acts on CD82: MAP3K1 [PhosphoPoint]
16. TP53 (Cellular tumor antigen p53) induces transcription of CD82 [ARACNe-GTEx, DoRothEA-A, DoRothEA-reviews, ExTRI, HOCOMOCO, HTRI, HTRIdb, KEGG, RegNetwork, TRED, TRRUST, DoRothEA confidence A; PMID 10828889, 11895916, 12474542, 12527206, 12806379, 15580298, 9736732]
17. AR (Androgen receptor) induces transcription of CD82 [ExTRI, HTRIdb; PMID 11884637, 20610535]
18. FOSB+JUN complex induces transcription of CD82 [ExTRI, GEREDB, TFactS, TRRUST; PMID 10913345, 15580298]
19. FOSB+JUNB complex induces transcription of CD82 [ExTRI, GEREDB, TFactS, TRRUST; PMID 10913345, 15580298]
20. FOSB+JUND complex induces transcription of CD82 [ExTRI, GEREDB, TFactS, TRRUST; PMID 10913345, 15580298]
21. FOSL1+JUN complex induces transcription of CD82 [ExTRI, GEREDB, TFactS, TRRUST; PMID 10913345, 15580298]
22. FOSL1+JUNB complex induces transcription of CD82 [ExTRI, GEREDB, TFactS, TRRUST; PMID 10913345, 15580298]
23. FOSL1+JUND complex induces transcription of CD82 [ExTRI, GEREDB, TFactS, TRRUST; PMID 10913345, 15580298]
24. FOSL2+JUN complex induces transcription of CD82 [ExTRI, GEREDB, TFactS, TRRUST; PMID 10913345, 15580298]
25. FOSL2+JUNB complex induces transcription of CD82 [ExTRI, GEREDB, TFactS, TRRUST; PMID 10913345, 15580298]
26. FOSL2+JUND complex induces transcription of CD82 [ExTRI, GEREDB, TFactS, TRRUST; PMID 10913345, 15580298]
27. FOS+JUN complex induces transcription of CD82 [ExTRI, GEREDB, TFactS, TRRUST; PMID 10913345, 15580298]
28. FOS+JUNB complex induces transcription of CD82 [ExTRI, GEREDB, TFactS, TRRUST; PMID 10913345, 15580298]
29. FOS+JUND complex induces transcription of CD82 [ExTRI, GEREDB, TFactS, TRRUST; PMID 10913345, 15580298]
30. JUN complex induces transcription of CD82 [ExTRI, GEREDB, TFactS, TRRUST; PMID 10913345, 15580298]
31. JUN (Transcription factor Jun) induces transcription of CD82 [GEREDB, TFactS, TRRD, TRRUST, DoRothEA confidence A; PMID 10913345, 15580298]
32. JUNB (Transcription factor JunB) induces transcription of CD82 [ExTRI, TRRUST, DoRothEA confidence D; PMID 15580298, 21454613]
33. JUNB complex induces transcription of CD82 [ExTRI, GEREDB, TFactS, TRRUST; PMID 10913345, 15580298]
34. JUNB+JUND complex induces transcription of CD82 [ExTRI, GEREDB, TFactS, TRRUST; PMID 10913345, 15580298]
35. JUND complex induces transcription of CD82 [ExTRI, GEREDB, TFactS, TRRUST; PMID 10913345, 15580298]
36. JUN+JUNB complex induces transcription of CD82 [ExTRI, GEREDB, TFactS, TRRUST; PMID 10913345, 15580298]
37. JUN+JUND complex induces transcription of CD82 [ExTRI, GEREDB, TFactS, TRRUST; PMID 10913345, 15580298]
38. TFAP2A (Transcription factor AP-2-alpha) induces transcription of CD82 [ExTRI, TRRUST, DoRothEA confidence D; PMID 12527206, 15580298]
39. ATF3 (Cyclic AMP-dependent transcription factor ATF-3) induces transcription of CD82 [ExTRI, TRRUST, DoRothEA confidence D; PMID 21454613]
40. HDAC1 (Histone deacetylase 1) represses transcription of CD82 [TRRUST; PMID 19182791]
41. hsa-miR-197 targets the mRNA of CD82 [miRTarBase; PMID 24613834, 28252644]
42. hsa-miR-362-3p targets the mRNA of CD82 [miRTarBase; PMID 25652145]
43. hsa-miR-633 targets the mRNA of CD82 [miRTarBase; PMID 33376521]
44. Binding partners, no direction known: CANX [HPRD, SPIKE; PMID 11350933, 16189514]; CD19 [HPRD, Lit-BM-17; PMID 9804823, 25241761, 7636191]; CD4 [HPRD, SPIKE; PMID 7636191, 16189514]; HLA-DMB [HPRD, SPIKE; PMID 9759843, 16189514]; ITGB1 [HPRD, SPIKE; PMID 8757325, 16189514]; NUP88 [HPRD, SPIKE; PMID 16169070]; VANGL1 [HPRD, Lit-BM-17, SPIKE; PMID 15205336, 17145710]

Intercellular roles and location: adhesion, cell adhesion, cell surface, extracellular, intracellular, plasma membrane, plasma membrane transmembrane, transmembrane
NetPath pathways: T Cell Receptor (TCR)